amylovoran biosynthesis glycosyltransferase AmsD
KEGG ortholog K16701
Symbol: amsD
EC: 2.4.-.-

[Pathways]
  Exopolysaccharide biosynthesis (map00543)

[Functional classification]
  KEGG Orthology (KO) > Brite Hierarchies > Protein families: metabolism > Glycosyltransferases
  Glycosyltransferases > Others > Other glycosyltransferases

[Cross-references]
  COG: COG0438
  CAZy: GT4

[References]
  Bugert P and Geider K. Molecular analysis of the ams operon required for exopolysaccharide synthesis of Erwinia amylovora. Mol Microbiol 15:917-33 (1995) PMID:7596293
